Naloxone
Rattus norvegicus, Comparative Toxicogenomics Database, MeSH D009270

Naloxone results in decreased expression of mRNA:
- Acly, Apex1, Fasn, Gstm3, Lipc, Mug1, Otc, Pklr, Ptma, Spin2b, Srebf1, Thrsp, Tnfrsf1a, Tp53 (PMID 17522070)
- Crh (PMID 12431775)

Naloxone results in increased expression of mRNA:
- ABCB1, Abcc3, Cat, Ctsl, Gadd45a, Lbp, Lgals3, Mir16-2, Myc, Timp1, Txn1 (PMID 17522070)

Naloxone results in increased expression of protein:
- Bcl2 (PMID 16004788)
- Fos (PMID 17549049)
- Lhb (PMID 1794335)

Naloxone results in increased phosphorylation of protein:
- Mapk1, Mapk3, Th (PMID 24398105)

Naloxone binds to protein:
- Oprd1, Oprk1, Oprm1 (PMID 7562497)

Naloxone results in decreased expression of protein:
- Prl (PMID 1794335)
- Tnf (PMID 16004788)

Naloxone affects the activity of protein:
- Calca (PMID 10075105)

Naloxone results in decreased activity of protein:
- Ltf (PMID 14563657)

Naloxone results in increased secretion of protein modified form:
- Pomc (PMID 24398105)

Interactions in context:
- [Morphine co-treated with Naloxone] results in increased expression of ABCB1A mRNA (PMID 26554626)
- [Morphine co-treated with Naloxone] results in increased expression of ABCG2 mRNA (PMID 26554626)
- Naloxone inhibits the reaction [Dimethylnitrosamine results in increased expression of ACTA2 protein] (PMID 17989109)
- Naloxone promotes the reaction [AGT protein results in increased expression of CRH protein] (PMID 33872574)
- Naloxone promotes the reaction [AGT protein results in increased expression of FOS protein] (PMID 33872574)
- Naloxone promotes the reaction [AGT protein results in increased phosphorylation of MAPK1 protein] (PMID 33872574)
- Naloxone promotes the reaction [AGT protein results in increased phosphorylation of MAPK3 protein] (PMID 33872574)
- Naloxone inhibits the reaction [Enkephalin, Ala(2)-MePhe(4)-Gly(5)- inhibits the reaction [Potassium Chloride results in increased secretion of CALCA protein]] (PMID 27030709)
- Naloxone inhibits the reaction [Fentanyl inhibits the reaction [Potassium Chloride results in increased secretion of CALCA protein]] (PMID 27030709)
- Naloxone inhibits the reaction [CCK protein results in decreased activity of Apomorphine] (PMID 3561887)
- [CP 154526 binds to and results in decreased activity of CRHR1 protein] inhibits the reaction [Naloxone affects the abundance of Norepinephrine] (PMID 24398105)
- [CP 154526 binds to and results in decreased activity of CRHR1 protein] inhibits the reaction [Naloxone results in increased phosphorylation of TH protein] (PMID 24398105)
- [CP 154526 binds to and results in decreased activity of CRHR1 protein] inhibits the reaction [Naloxone results in increased secretion of POMC protein modified form] (PMID 24398105)
- [CP 154526 binds to and results in decreased activity of CRHR1 protein] which results in decreased susceptibility to Naloxone (PMID 24398105)
- 1-(2-methylbenzoxazol-6-yl)-3-(1,5)naphthyridin-4-yl urea inhibits the reaction [[Morphine co-treated with Naloxone] results in increased expression of FOS protein] (PMID 22590628)
- [Morphine co-treated with Naloxone] results in increased expression of FOS protein (PMID 22590628, 25308750)
- [Naloxone co-treated with Morphine] results in increased expression of FOS protein (PMID 16935424)
- Pentobarbital promotes the reaction [Naloxone results in increased expression of FOS protein] (PMID 9041360)
- SL 327 inhibits the reaction [Naloxone results in increased expression of FOS protein] (PMID 17549049)
- Naloxone inhibits the reaction [Morphine results in increased expression of HSPA1A mRNA] (PMID 15497504)
- Naloxone inhibits the reaction [Morphine results in decreased expression of ICAM1 protein alternative form] (PMID 10070497)
- Naloxone affects the expression of and affects the secretion of LHB protein (PMID 15905218)
- Naloxone results in increased phosphorylation of and results in increased activity of MAPK1 protein (PMID 17549049)
- Naloxone results in increased phosphorylation of and results in increased activity of MAPK3 protein (PMID 17549049)
- Naloxone inhibits the reaction [Morphine results in increased activity of MME protein] (PMID 10070497)
- Cannabidiol promotes the reaction [Naloxone inhibits the reaction [Enkephalin, Ala(2)-MePhe(4)-Gly(5)- binds to and results in increased activity of OPRM1 protein]] (PMID 16489449)
- Dronabinol promotes the reaction [Naloxone inhibits the reaction [Enkephalin, Ala(2)-MePhe(4)-Gly(5)- binds to and results in increased activity of OPRM1 protein]] (PMID 16489449)
- Naloxone binds to and results in decreased activity of OPRM1 protein (PMID 1528399, 1654493, 8383026)
- [Naloxone binds to and results in decreased activity of OPRM1 protein] which results in decreased susceptibility to Clonidine (PMID 8987795)
- [Naloxone binds to and results in decreased activity of OPRM1 protein] which results in decreased susceptibility to Enkephalin, Ala(2)-MePhe(4)-Gly(5)- (PMID 8987795)
- [Naloxone binds to and results in decreased activity of OPRM1 protein] which results in decreased susceptibility to N(6)-cyclopentyladenosine (PMID 8987795)
- Naloxone inhibits the reaction [Enkephalin, Ala(2)-MePhe(4)-Gly(5)- binds to and results in increased activity of OPRM1 protein] (PMID 16489449)
- Capsaicin inhibits the reaction [[Clonidine co-treated with Naloxone co-treated with Morphine] results in increased secretion of POMC protein] (PMID 2846107)
- Capsaicin inhibits the reaction [[Morphine co-treated with Naloxone] results in increased secretion of POMC protein] (PMID 2846107)
- [Clonidine co-treated with Naloxone co-treated with Morphine] results in increased secretion of POMC protein (PMID 2846107)
- [Morphine co-treated with Naloxone] results in increased secretion of POMC protein (PMID 2846107)
- Naloxone inhibits the reaction [Morphine results in decreased expression of SELL protein alternative form] (PMID 10070497)
- Naloxone inhibits the reaction [Tramadol inhibits the reaction [Streptozocin results in decreased expression of SLC2A4 protein]] (PMID 11723065)
- Naloxone inhibits the reaction [Morphine results in increased expression of TAC1 protein] (PMID 11976266)
- [Morphine co-treated with Naloxone] results in increased phosphorylation of TH protein (PMID 25308750)

Effects on cell and tissue processes:
- Naloxone inhibits the reaction [[Protons co-treated with enkephalinamide-Met, Ala(2)-] results in decreased activation of adenylate cyclase activity], in Corpus Striatum, Subcellular Fractions (PMID 6094742)
- Naloxone inhibits the reaction [Morphine results in decreased apoptotic process], in Myocytes, Cardiac, Cells, Cultured (PMID 15345483)
- Naloxone results in decreased apoptotic process, in Cerebral Cortex, Neurons, Cells, Cultured (PMID 12971854)
- Naloxone results in increased apoptotic process, in Testis (PMID 15595686)
- Naloxone inhibits the reaction [Morphine results in increased cell chemotaxis], in Microglia, Cells, Cultured (PMID 15647486)
- Naloxone inhibits the reaction [Morphine results in increased cell death], in Hepatocytes, Cells, Cultured (PMID 1953803)
- Naloxone results in increased cell population proliferation, in Sertoli Cells (PMID 1668613)
- Naloxone inhibits the reaction [azidomorphine results in decreased chemical synaptic transmission], in Ganglia, Sympathetic (PMID 6122334)
- Naloxone inhibits the reaction [Fentanyl results in decreased chemical synaptic transmission], in Ganglia, Sympathetic (PMID 6122334)
- Naloxone inhibits the reaction [Methadone results in decreased chemical synaptic transmission], in Ganglia, Sympathetic (PMID 6122334)
- Naloxone inhibits the reaction [Oxycodone results in decreased chemical synaptic transmission], in Ganglia, Sympathetic (PMID 6122334)
- Naloxone inhibits the reaction [Morphine results in increased excitatory postsynaptic potential], in Dentate Gyrus (PMID 11164562)
- [Naloxone co-treated with Morphine] results in increased glomerular filtration, in Kidney Glomerulus (PMID 3346840)
- Naloxone promotes the reaction [[AGT protein affects glutamate metabolic process] which results in increased abundance of Glutamic Acid], in Paraventricular Hypothalamic Nucleus (PMID 33872574)
- Naloxone affects histamine secretion mediated by immunoglobulin, in Peritoneum, Mast Cells (PMID 2471936)
- Naloxone inhibits the reaction [Morphine results in increased histamine secretion mediated by immunoglobulin], in Peritoneum, Mast Cells (PMID 2471936)
- Naloxone promotes the reaction [[AGT protein affects lipid catabolic process] which results in increased abundance of Malondialdehyde], in Paraventricular Hypothalamic Nucleus (PMID 33872574)
- Naloxone inhibits the reaction [eseroline affects micturition], in Urinary Bladder (PMID 2565272)
- Naloxone inhibits the reaction [Morphine affects micturition], in Urinary Bladder (PMID 2565272)
- [CP 154526 binds to and results in decreased activity of CRHR1 protein] inhibits the reaction [Naloxone affects norepinephrine metabolic process], in Plasma (PMID 24398105)
- Naloxone affects norepinephrine metabolic process, in Plasma (PMID 24398105)
- Naloxone inhibits the reaction [Morphine results in increased positive regulation of cell size], in Microglia, Cells, Cultured (PMID 15647486)
- [CP 154526 binds to and results in decreased activity of CRHR1 protein] promotes the reaction [Naloxone affects positive regulation of corticosterone secretion], in Plasma (PMID 24398105)
- Naloxone affects positive regulation of corticosterone secretion, in Plasma (PMID 24398105)
- [CP 154526 binds to and results in decreased activity of CRHR1 protein] inhibits the reaction [Naloxone affects positive regulation of corticotropin secretion], in Plasma (PMID 24398105)
- Naloxone affects positive regulation of corticotropin secretion, in Plasma (PMID 24398105)
- [CP 154526 binds to and results in decreased activity of CRHR1 protein] inhibits the reaction [Naloxone affects positive regulation of peptidyl-serine phosphorylation], in Heart Ventricles (PMID 24398105)
- Naloxone affects positive regulation of peptidyl-serine phosphorylation, in Heart Ventricles (PMID 24398105)
- [Naloxone co-treated with dapiprazole] inhibits the reaction [3,4-Dichloro-N-methyl-N-(2-(1-pyrrolidinyl)-cyclohexyl)-benzeneacetamide, (trans)-Isomer results in increased positive regulation of urine volume] (PMID 1356599)
- [Naloxone co-treated with dapiprazole] inhibits the reaction [Amphetamine results in increased positive regulation of urine volume] (PMID 1356599)
- Naloxone inhibits the reaction [3,4-Dichloro-N-methyl-N-(2-(1-pyrrolidinyl)-cyclohexyl)-benzeneacetamide, (trans)-Isomer results in increased positive regulation of urine volume], in Urine (PMID 1685782, 2558758)
- Naloxone results in increased positive regulation of urine volume, in Urine (PMID 7110629)
- Naloxone promotes the reaction [[AGT protein affects reactive oxygen species metabolic process] which results in increased abundance of Reactive Oxygen Species], in Paraventricular Hypothalamic Nucleus (PMID 33872574)
- Naloxone inhibits the reaction [Clonidine results in decreased regulation of blood pressure], in Blood Vessels (PMID 227508)
- Naloxone inhibits the reaction [Enkephalin, Ala(2)-MePhe(4)-Gly(5)- results in decreased regulation of blood pressure], in Medulla Oblongata, Arteries (PMID 8981066)
- Naloxone inhibits the reaction [Enkephalin, Ala(2)-MePhe(4)-Gly(5)- results in decreased regulation of blood pressure], in Paraventricular Hypothalamic Nucleus, Arteries (PMID 8981066)
- Naloxone inhibits the reaction [Enkephalin, Leucine-2-Alanine results in decreased regulation of blood pressure], in Medulla Oblongata, Arteries (PMID 8981066)
- Naloxone inhibits the reaction [Enkephalin, Leucine-2-Alanine results in decreased regulation of blood pressure], in Paraventricular Hypothalamic Nucleus, Arteries (PMID 8981066)
- Naloxone inhibits the reaction [Enkephalin, Leucine-2-Alanine results in decreased regulation of blood pressure], in Hippocampus, Arteries (PMID 8981066)
- Naloxone inhibits the reaction [Methyldopa results in decreased regulation of blood pressure], in Blood Vessels (PMID 227508)
- Naloxone inhibits the reaction [Morphine results in decreased regulation of blood pressure], in Blood Vessels (PMID 6274577)
- Naloxone inhibits the reaction [Pindolol results in decreased regulation of blood pressure], in Blood Vessels (PMID 2767128)
- Naloxone promotes the reaction [AGT protein affects regulation of blood pressure], in Tail (PMID 33872574)
- Naloxone results in decreased regulation of blood pressure, in Blood Vessels (PMID 3059819, 7110629)
- Naloxone results in increased regulation of blood pressure, in Blood Vessels (PMID 2538899, 6745320)
- Naloxone results in increased regulation of blood pressure, in Arteries (PMID 11373431, 4052729)
- Naloxone results in increased regulation of blood pressure, in Medulla Oblongata, Arteries (PMID 8981066)
- Naloxone results in increased regulation of blood pressure, in Paraventricular Hypothalamic Nucleus, Arteries (PMID 8981066)
- Naloxone results in increased regulation of blood pressure, in Hippocampus, Arteries (PMID 8981066)
- Naloxone inhibits the reaction [Clonidine results in decreased regulation of heart rate], in Heart (PMID 227508)
- Naloxone inhibits the reaction [Enkephalin, Ala(2)-MePhe(4)-Gly(5)- results in decreased regulation of heart rate], in Heart (PMID 8981066)
- Naloxone inhibits the reaction [Enkephalin, Leucine-2-Alanine results in decreased regulation of heart rate], in Heart (PMID 8981066)
- Naloxone promotes the reaction [Carbachol affects regulation of heart rate], in Heart Atria (PMID 2322896)
- Naloxone promotes the reaction [Morphine results in decreased regulation of heart rate], in Heart Atria (PMID 2322896)
- Naloxone results in decreased regulation of heart rate, in Heart (PMID 2538899, 7934643)
- Naloxone results in decreased regulation of heart rate, in Heart Atria (PMID 2322896)
- Naloxone results in increased regulation of heart rate, in Heart (PMID 8981066)
- Naloxone inhibits the reaction [Enkephalin, Ala(2)-MePhe(4)-Gly(5)- affects regulation of membrane potential], in Brain, Neurons (PMID 2850064)
- Naloxone inhibits the reaction [Enkephalin, Methionine affects regulation of membrane potential], in Brain, Neurons (PMID 2850064)
- Naloxone inhibits the reaction [Morphine affects regulation of membrane potential], in Supraoptic Nucleus, Neurons (PMID 21645529)
- Naloxone inhibits the reaction [Morphine results in decreased renal sodium excretion], in Urine (PMID 3346840)
- Naloxone results in decreased renal sodium excretion, in Kidney, Urine (PMID 3929623)
- Naloxone promotes the reaction [AGT protein results in decreased superoxide dismutase activity], in Paraventricular Hypothalamic Nucleus (PMID 33872574)
- Naloxone inhibits the reaction [Levorphanol results in decreased transmission of nerve impulse], in Sympathetic Nervous System, Nerve Fibers (PMID 6745320)
- Naloxone inhibits the reaction [Morphine results in decreased transmission of nerve impulse], in Sympathetic Nervous System, Nerve Fibers (PMID 6745320)
- Naloxone results in increased transmission of nerve impulse, in Sympathetic Nervous System, Nerve Fibers (PMID 6745320)
- Naloxone inhibits the reaction [Morphine promotes the reaction [Dextromethorphan inhibits the reaction [Phenylephrine results in increased vasoconstriction]]], in Mesenteric Artery, Superior (PMID 14751409)
- Naloxone inhibits the reaction [Morphine promotes the reaction [Dextromethorphan results in increased vasodilation]], in Mesenteric Artery, Superior (PMID 14751409)
